Curated chemical-gene interactions, Comparative Toxicogenomics Database
Organism: Mus musculus

Interactions in context:
- [Vancomycin co-treated with the compound] results in increased expression of ABCB11 mRNA (PMID 24657338)
- [Vancomycin co-treated with the compound] results in decreased expression of ABCB1A mRNA (PMID 24657338)
- [Vancomycin co-treated with the compound] affects the expression of ABCC2 mRNA (PMID 24657338)
- [Vancomycin co-treated with the compound] results in decreased expression of ABCC3 mRNA (PMID 24657338)
- [Vancomycin co-treated with the compound] affects the expression of ABCG5 mRNA (PMID 24657338)
- [Vancomycin co-treated with the compound] affects the expression of ABCG8 mRNA (PMID 24657338)
- [Vancomycin co-treated with the compound] results in decreased expression of BAAT mRNA (PMID 24657338)
- [Vancomycin co-treated with the compound] results in decreased expression of CYP7A1 mRNA (PMID 24657338)
- [Vancomycin co-treated with the compound] results in decreased expression of CYP8B1 mRNA (PMID 24657338)
- [Vancomycin co-treated with the compound] results in decreased expression of NPC1L1 mRNA (PMID 24657338)
- [Vancomycin co-treated with the compound] results in increased expression of NR0B2 mRNA (PMID 24657338)
- [Vancomycin co-treated with the compound] results in increased expression of NR5A2 mRNA (PMID 24657338)
- [Vancomycin co-treated with the compound] results in increased expression of SLC10A1 mRNA (PMID 24657338)
- [Vancomycin co-treated with the compound] results in increased expression of SLC27A5 mRNA (PMID 24657338)
- [Vancomycin co-treated with the compound] results in decreased expression of SLC51A mRNA (PMID 24657338)
- [Vancomycin co-treated with the compound] results in increased expression of SLCO1A1 mRNA (PMID 24657338)
- [Vancomycin co-treated with the compound] results in decreased expression of SLCO1A4 mRNA (PMID 24657338)
- [Vancomycin co-treated with the compound] results in increased expression of SLCO1B2 mRNA (PMID 24657338)
- [Vancomycin co-treated with the compound] results in increased expression of SLCO2B1 mRNA (PMID 24657338)

Compound: Imipenem (MeSH D015378)
